Kinetic measurements of one enzymatic reaction
Escherichia coli: Hydrolysing N-glycosyl compounds (EC 3.2.2), phnI (P16687). Source: Intermediates in the transformation of phosphonates to phosphate by bacteria (PMID 22089136).
  - forward direction; rate law Michaelis-Menten; recombinant; pH 8.5, 30 °C; kcat/Km(ADP) 320 ± 20 M^-1 s^-1, concentration(unknown compound) 1e-06 M, concentration(ADP) 0 to 0.00035 M, kcat 0.065 ± 0.003 s^-1, Km(ADP) 0.000204 ± 1.8e-05 M

Reaction: ADP + H2O <-> Adenine + D-Ribose 5-diphosphate (SABIO-RK)